OPRM1 (opioid receptor mu 1)
Homo sapiens, PhosphoSitePlus regulatory sites

Protein type: GPCR, family 1; Membrane protein, integral; Membrane protein, multi-pass; Receptor, GPCR
UniProt: P35372

Modified sites with a known effect (5):
- S268 phosphorylation: LKSVRMLsGSKEKDR | domain 7tm_1 | function: receptor desensitization, altered | PMID 10908300
- S365 phosphorylation: SNIEQQNsTRIRQNT | function: receptor internalization, altered | PMID 18463167
- T372 phosphorylation: STRIRQNtRDHPSTA | function: receptor internalization, altered | PMID 18463167
- S377 phosphorylation: QNTRDHPsTANTVDR | function: receptor desensitization, induced; receptor internalization, altered | process: signaling pathway regulation | note: inhibitor of PKCE activation; inactivation of MOP receptor | PMID 18463167; 21292762; 22375000
- T396 phosphorylation: LENLEAEtAPLP___ | function: receptor desensitization, inhibited | note: DAMGO-induced desensitization | PMID 24304623
